vapiprost
Homo sapiens, Comparative Toxicogenomics Database, MeSH C060013

Vapiprost results in decreased activity of protein:
- KCNH2 (PMID 28551711)
